The Sorting Nexin27 (SNX27)-Retromer Assembly Apparatus (RetromerAA) Family (TC 9.A.3)
============================================================

Transporter Classification Database family. Class 9: Incompletely Characterized Transport Systems; subclass 9.A: Recognized transporters of unknown biochemical mechanism. Superfamily: Retromer Superfamily. 2 transport systems.

9.A.3.1.1  The PDZ domain-containing SNX27-retromer assembly apparatus together with the retromer subunit, ANKRD50 (Kvainickas et al. 2016). Retromer subunits include VPS26A/B (327 and 336 aas, respectively) (also cargo binding proteins) VPS35 (MEM3; 796 aas) and VPS29 (DC7, DC15; 182 aas). SNX3 (162 aas) and Rab7A (207 aas) mediate recruitment to endosomes, but SNX3 is also a cargo adaptor (McNally and Cullen 2018). Kidins220 deficiency causes ventriculomegaly via SNX27-retromer-dependent AQP4 degradation (Del Puerto et al. 2021). VPS35 and alpha-Synuclein fail to interact to modulate neurodegeneration in rodent models of Parkinson's disease (Chen et al. 2023).
Example: The PDZ domain-containing SNX27 protein (541 aas; 0 TMSs) as well as the ANKRD50 protein of Homo sapiens [Animals]
Proteins: SNX27 (Q96L92) - Sorting nexin-27 - Homo sapiens (Human) - Cytoplasm; ANKRD50 (Q9ULJ7) - Ankyrin repeat domain-containing protein 50 - Homo sapiens (Human) - 1 TMS; VPS26A (O75436) - Vacuolar protein sorting-associated protein 26A - Homo sapiens (Human); VPS26B (Q4G0F5) - Vacuolar protein sorting-associated protein 26B - Homo sapiens (Human) - Cytoplasm; VPS35 (Q96QK1) - Vacuolar protein sorting-associated protein 35 - Homo sapiens (Human); VPS29 (Q9UBQ0) - Vacuolar protein sorting-associated protein 29 - Homo sapiens (Human); SNX3 (O60493) - Sorting nexin-3 - Homo sapiens (Human) - Early endosome; RAB7A (P51149) - Ras-related protein Rab-7a - Homo sapiens (Human) - Cytoplasmic vesicle / Peripheral membrane protein / Cytoplasmic side
Structures: 4HAS, 2MXC, 2YPS, 5F0J, 5F0L, 5F0M, 5F0P, 2FAU, 1T91, 1YHN, 3LAW, 6IYB, 6WCW, 5ZN9, 6SAK, 2R17, 5F0K, 5OSH, 5OSI, 1W24, 5GTU, 5WYH

9.A.3.1.2  The multicomponent Retriever-CCC-WASH Complex (the Commander complex; formerly called the PDZ domain-containing SNX31-retromer assembly apparatus). The CCC and WASH complexes appear to function in recruitment to the endosomes. Direct cargo binding may be mediated by the COMMDs (McNally and Cullen 2018). The structure of the membrane-assembled retromer coat has been determined by cryo-electron tomography (Kovtun et al. 2018) (see family description). These two complexes and their functions have been reviewed (Chen et al. 2019). Rowlands and Moore 2024 discuss the mechanisms implicated in VPS35-mediated neurodegeneration in Parksenson's Disease, PD,, as well as the interplay between VPS35 and other PD-linked gene products.
Example: The Retriever Complex, including the Retriever, CCC and WASH Complexes (formerly the SNX31-retromer assembly apparatus) of Homo sapiens. The Retriever Complex VPS26C (DSCR3; 249 aas; A8MTY9) VPS35L (C16orf62; 712 aas; H3BV68) VPS29 (DC7, DC15; 182 aas; Q9UBQ0) The CCC Complex SNX31 (Strumpelin; WASHC4; KIAA0196; 440 aas; Q8N9S9) CCDC22 (627 aas; O60826) CCDC93 (631 aas; Q567U6) COMMD1-10 The WASH Complex WASH (WASHC1;469 aas; A8K0Z3) WASHC2A/B (FAM21A/B,; 1341 aas; Q641Q2) WASHC2C (FAM21C; 1318 aas; Q9Y4E1) WASHC3 (CCDC53; 194 aas; Q9Y3C0) WASHC4 (SWIP; KIAA1033; 1173 aas; Q2M389) [The Commander complex is required for endosomal recycling of diverse transmembrane cargos and is mutated in Ritscher-Schinzel syndrome. It comprises two sub-assemblies: Retriever composed of VPS35L, VPS26C, and VPS29; and the CCC complex which contains twelve subunits: COMMD1-COMMD10 and the coiled-coil domain-containing (CCDC) proteins CCDC22 and CCDC93.Healy et al. 2023 have assembled a complete structural model of Commander. Retriever is distantly related to the endosomal Retromer complex but has unique features preventing the shared VPS29 subunit from interacting with Retromer-associated factors. The COMMD proteins form a distinctive hetero-decameric ring stabilized by extensive interactions with CCDC22 and CCDC93. These adopt a coiled-coil structure that connects the CCC and Retriever assemblies and recruits a 16th subunit, DENND10, to form the complete Commander complex. The structure allows mapping of disease-causing mutations and reveals the molecular features required for the function of this evolutionarily conserved trafficking machinery (Healy et al. 2023). The vacuolar protein sorting 35 ortholog (VPS35) gene encodes a core component of the retromer complex essential for the endosomal sorting and recycling of transmembrane cargo. Endo-lysosomal pathway deficits are suggested to play a role in the pathogenesis of neurodegenerative diseases, including Parkinson's disease (PD). Mutations in VPS35 cause a late-onset, autosomal dominant form of PD, with a single missense mutation (D620N) shown to segregate with disease in PD families (Rowlands and Moore 2024)., Animals]
Proteins: SNX31 (Q8N9S9) - Sorting nexin-31 - Homo sapiens (Human); VPS26C (A8MTY9) - VPS26 endosomal protein sorting factor C - Homo sapiens (Human); H3BV68 - Esophageal cancer associated protein, isoform CRA_a - Homo sapiens (Human) - 2 TMS; VPS29 (Q9UBQ0) - Vacuolar protein sorting-associated protein 29 - Homo sapiens (Human); CCDC22 (O60826) - Coiled-coil domain-containing protein 22 - Homo sapiens (Human); CCDC93 (Q567U6) - Coiled-coil domain-containing protein 93 - Homo sapiens (Human) - Early endosome; WASHC3 (Q9Y3C0) - WASH complex subunit 3 - Homo sapiens (Human); SNX17 (Q15036) - Sorting nexin-17 - Homo sapiens (Human) - Cytoplasm; WASHC1 (A8K0Z3) - WASH complex subunit 1 - Homo sapiens (Human); WASHC2A (Q641Q2) - WASH complex subunit 2A - Homo sapiens (Human); WASHC2C (Q9Y4E1) - WASH complex subunit 2C - Homo sapiens (Human); WASHC4 (Q2M389) - WASH complex subunit 4 - Homo sapiens (Human)
Structures: 3FOG, 3LUI, 4GXB, 4TKN, 1W24, 2R17, 5GTU, 5OSH, 5OSI, 5WYH